Candidate Homo sapiens genes, from OCR of the figure and alias matching: COX5A, SLC25A3, APP, SUCLA2, SEMA6A, SOD1, COX8A, CPOX, COX5B, COX6C, COX7C, COX4I1, COX4I2, COX6A1, COX6A2, COX6B1, COX6B2, COX7A1, COX7A2, COX7B, COX7B2, COX8C

Caption: Two alternative pathways may exist for Cu delivery to COX and IMS-SOD1. Pathway A depicts the matrix storage pathway where Cu that was recruited to the matrix by SLC25A3 for storage is transported back to the IMS by an unidentified transporter for enzyme maturation. The existence of this pathway is supported by multiple studies under Cu stress. Pathway B depicts the direct access pathway where chaperones bind Cu as it enters the IMS or access it after storage in this compartment to support enzyme maturation. Storage in the IMS could be facilitated by the Cu5000 complex that was originally isolated from brain mitochondria.
Paper: Getting out what you put in: copper in mitochondria and its impacts on human disease. Paul A. Cobine, et al. Biochim Biophys Acta Mol Cell Res. ;1868(1):118867-118867. PMC7680424, F5
Pathway figure: Cu recruitment from the cytosol for COX and IMS-SOD1 maturation
